ATP2B2
Type: protein
Organism: Homo sapiens
Identifier: Q01814
Protein name: Plasma membrane calcium-transporting ATPase 2

Curated causal relations that act on it:
- ATP8B1 (Phospholipid-transporting ATPase IC) up-regulates ATP2B2 (indirect).
  Evidence (PMID 19478059; Homo sapiens, inner ear): Consequently ATP8B1 deficiency, with a secondary disturbance of membrane lipid asymmetry, likely inhibits PMCA2 activity and affects the efficiency of mechanotransduction.